Pathway figure: SiNPs-induced apoptotic and necrotic cell death pathways independently in HUVECs
Paper: Two distinct cellular pathways leading to endothelial cell cytotoxicity by silica nanoparticle size. Kyungmin Lee, et al. J Nanobiotechnology. 2019;17:24. PMC6362579, Fig. 6

Caption: Overview of SiNPs-induced apoptotic and necrotic cell death pathways independently in HUVECs. The 20-nm SiNP exposed to the membrane of endothelial cells, leading to intracellular ROS level. NADPH oxidase (NOX), a non-mitochondrial source of ROS increase, generates superoxide anions through oxygen reduction mediated by the electron donor NADPH. NOX-derived ROS contribute ER stress and activate unfolded protein response (UPR), resulting that IRE1α dissociated from BiP responses the unfolded proteins. Subsequently, the resultant trans-autophosphorylation induce apoptotic cell death. In addition, 20-nm SiNP induce autophagy activation, independent of ROS, via PI3K/AKT/eNOS/nitric oxide signaling pathway. Under the induction of autophagy, RIP1 interacts with RIP3 to form complex Iib, which is involved in necroptosis. As a result, autophagy induced by 20-nm SiNP causes necrotic cell death
